(R)-pantothenate biosynthesis in Beijerinckia indica subsp. indica (strain ATCC 9039 / DSM 1715 / NCIMB 8712)

Class: Cofactor biosynthesis

Sub-pathway: beta-alanine from L-aspartate
Step 1 of 1: Aspartate 1-decarboxylase, gene panD (Bind_0514), UniProt B2IEX5, EC 4.1.1.11
  L-aspartate + H(+) = beta-alanine + CO2 [RHEA:19497]
  Cofactors: pyruvate
  Location: Cytoplasm
  Function: Catalyzes the pyruvoyl-dependent decarboxylation of aspartate to produce beta-alanine.
  Evidence for the pathway: by sequence model
